# References for The 6 TMS Neutral Amino Acid Transporter (NAAT) Family (TC 2.A.95)

Akahane, S., H. Kamata, H. Yagisawa, and H. Hirata. (2003). A novel neutral amino acid transporter from the hyperthermophilic archaeon Thermococcus sp. KS-1. J Biochem 133: 173-180.
Carruthers, M.D., B.H. Bellaire, and F.C. Minion. (2010). Exploring the response of Escherichia coli O157:H7 EDL933 within Acanthamoeba castellanii by genome-wide transcriptional profiling. FEMS Microbiol. Lett. 312: 15-23.
Drew, D., D. Sjöstrand, J. Nilsson, T. Urbig, C.N. Chin, J.W. de Gier, and G. von Heijne. (2002). Rapid topology mapping of Escherichia coli inner-membrane proteins by prediction and PhoA/GFP fusion analysis. Proc. Natl. Acad. Sci. USA 99: 2690-2695.
Li, H. and J.T. Park. (1999). The periplasmic murein peptide-binding protein MppA is a negative regulator of multiple antibiotic resistance in Escherichia coli. J. Bacteriol. 181: 4842-4847.
McDermott, P.F., L.M. McMurry, I. Podglajen, J.L. Dzink-Fox, T. Schneiders, M.P. Draper, and S.B. Levy. (2008). The marC gene of Escherichia coli is not involved in multiple antibiotic resistance. Antimicrob. Agents Chemother. 52: 382-383.